RHEA:23460: cetraxate benzylesterase

Enzyme classification: EC 3.1.1.70, cetraxate benzylesterase
Equation: benzyl cetraxate + H2O = cetraxate + benzyl alcohol + H(+)
Participants:
- benzyl cetraxate [benzyl cetraxate(1+)]: CHEBI:57790; formula C24H30NO4, charge 1; SMILES [NH3+]C[C@H]1CC[C@H](C(=O)Oc2ccc(CCC(=O)OCc3ccccc3)cc2)CC1
- H2O [water]: CHEBI:15377; formula H2O, charge 0; SMILES O
- cetraxate [cetraxate zwitterion]: CHEBI:58112; formula C17H23NO4, charge 0; SMILES [NH3+]C[C@H]1CC[C@H](C(=O)Oc2ccc(CCC(=O)[O-])cc2)CC1
- benzyl alcohol: CHEBI:17987; formula C7H8O, charge 0; SMILES OCc1ccccc1
- H(+) [hydron]: CHEBI:15378; formula H, charge 1; SMILES [H+]
Reaction SMILES (left to right): [NH3+]C[C@H]1CC[C@H](C(=O)OC2=CC=C(CCC(=O)OCC3=CC=CC=C3)C=C2)CC1.[H]O[H]>>[NH3+]C[C@H]1CC[C@H](C(=O)OC2=CC=C(CCC(=O)[O-])C=C2)CC1.OCC1=CC=CC=C1.[H+]
Status: approved, chemically balanced.
Gene Ontology function: GO:0047741 cetraxate benzylesterase activity
Cross-references: MetaCyc CETRAXATE-BENZYLESTERASE-RXN; KEGG R03612

Literature: PMID:2632040
